# (Gal)3 (Glc)1 (GlcNAc)2 (LFuc)2 (Neu5Ac)1
KEGG glycan G04509

Properties
Mass: 1656.5
Composition: (Gal)3 (Glc)1 (GlcNAc)2 (LFuc)2 (Neu5Ac)1

Cross-references
CCSD
GlyTouCan: G08431YY
JCGGDB: JCGG-STR011000
